Lathosterol oxidase (gene SC5DL, UniProt O75845, HMDBP00135, locus 11q23.3); also called C-5 sterol desaturase, Delta(7)-sterol 5-desaturase, Lathosterol 5-desaturase, Sterol-C5-desaturase

Organism: Homo sapiens
EC: 1.14.19.20
Location: Endoplasmic reticulum membrane; Multi-pass membrane protein (Probable)
General function: Involved in iron ion binding
Specific function: Catalyzes a dehydrogenation to introduce C5-6 double bond into lathosterol.
Domains: FA_hydroxylase (PF04116)

Reactions
reaction R03310 (experimental data)
reaction R07215 (experimental data)
delta7-Avenasterol = 5-Dehydroavenasterol (experimental data; R07486)
Episterol = 5-Dehydroepisterol (experimental data; R07491)
reaction R07505 (experimental data)

Pathways
Alendronate Action Pathway (SMP00095); Atorvastatin Action Pathway (SMP00131); Cerivastatin Action Pathway (SMP00111); CHILD Syndrome (SMP00387); Cholesteryl ester storage disease (SMP00508); Chondrodysplasia Punctata II, X Linked Dominant (CDPX2) (SMP00388); Desmosterolosis (SMP00386); Fluvastatin Action Pathway (SMP00119); Hyper-IgD syndrome (SMP00509); Hypercholesterolemia (SMP00209); Ibandronate Action Pathway (SMP00079); Lovastatin Action Pathway (SMP00099); Lysosomal Acid Lipase Deficiency (Wolman Disease) (SMP00319); Mevalonic aciduria (SMP00510); Pamidronate Action Pathway (SMP00117); Pravastatin Action Pathway (SMP00089); Risedronate Action Pathway (SMP00112); Rosuvastatin Action Pathway (SMP00092); Simvastatin Action Pathway (SMP00082); Smith-Lemli-Opitz Syndrome (SLOS) (SMP00389); Steroid biosynthesis (map00100); Steroid Biosynthesis (SMP00023); Wolman disease (SMP00511); Zoledronate Action Pathway (SMP00107)

Associated metabolites
Lathosterol; 7-Dehydrocholesterol (PMID 11731337); Episterol; 5-Dehydroepisterol; delta7-Avenasterol; 5-Dehydroavenasterol; Fe2+; NAD; NADP; NADPH; FAD; Oxygen; NADH; Flavin mononucleotide; Water; Hydrogen Ion; 5,7,24(28)-Ergostatrienol

Gene Ontology
Biological process: cholesterol biosynthetic process via lathosterol; fatty acid biosynthetic process; cholesterol biosynthetic process
Cellular component: endoplasmic reticulum membrane; integral to membrane
Component: membrane-bounded organelle; organelle; intracellular membrane-bounded organelle; endoplasmic reticulum
Function: cation binding; binding; transition metal ion binding; catalytic activity; oxidoreductase activity; iron ion binding; metal ion binding; ion binding
Molecular function: iron ion binding; C-5 sterol desaturase activity; lathosterol oxidase activity
Process: metabolic process; carboxylic acid metabolic process; cellular metabolic process; organic acid metabolic process; oxoacid metabolic process; monocarboxylic acid metabolic process; fatty acid metabolic process; fatty acid biosynthetic process; oxidation reduction

References
PMID 15489334, PMID 8976377, PMID 10344195, PMID 10786622, PMID 12189593, PMID 12812989